BOR1
Organism: Arabidopsis thaliana
Protein name: Boron transporter 1

Ligands in cell-cell communication lists:
XTH4 (Xyloglucan endotransglucosylase/hydrolase protein 4): listed by PlantPhoneDB; from interactome2.0